Curated chemical-gene interactions, Comparative Toxicogenomics Database
Organism: Mus musculus

The compound results in decreased activity of protein:
- Abcb1b (PMID 27996361)

The compound results in increased expression of protein:
- Hmox1 (PMID 23942037)

Interactions in context:
- the compound binds to and results in decreased activity of AHR protein (PMID 12870889)
- the compound inhibits the reaction [Tetrachlorodibenzodioxin binds to and results in increased activity of AHR protein] (PMID 12870889)
- the compound inhibits the reaction [Tetrachlorodibenzodioxin results in increased activity of AHR protein] (PMID 17090139)
- [Sodium Glutamate co-treated with the compound co-treated with Catechin co-treated with epigallocatechin gallate co-treated with epicatechin gallate co-treated with the compound co-treated with gallocatechin gallate] affects the expression of CYP1A2 mRNA (PMID 25663641)
- [Sodium Glutamate co-treated with the compound co-treated with Catechin co-treated with epigallocatechin gallate co-treated with epicatechin gallate co-treated with the compound co-treated with gallocatechin gallate] affects the expression of CYP2A5 mRNA (PMID 25663641)
- [Sodium Glutamate co-treated with the compound co-treated with Catechin co-treated with epigallocatechin gallate co-treated with epicatechin gallate co-treated with the compound co-treated with gallocatechin gallate] affects the expression of CYP2B10 mRNA (PMID 25663641)
- [Sodium Glutamate co-treated with the compound co-treated with Catechin co-treated with epigallocatechin gallate co-treated with epicatechin gallate co-treated with the compound co-treated with gallocatechin gallate] affects the expression of CYP2C29 mRNA (PMID 25663641)
- [Sodium Glutamate co-treated with the compound co-treated with Catechin co-treated with epigallocatechin gallate co-treated with epicatechin gallate co-treated with the compound co-treated with gallocatechin gallate] affects the expression of CYP2D22 mRNA (PMID 25663641)
- [Sodium Glutamate co-treated with the compound co-treated with Catechin co-treated with epigallocatechin gallate co-treated with epicatechin gallate co-treated with the compound co-treated with gallocatechin gallate] affects the expression of CYP2E1 mRNA (PMID 25663641)
- [Sodium Glutamate co-treated with the compound co-treated with Catechin co-treated with epigallocatechin gallate co-treated with epicatechin gallate co-treated with the compound co-treated with gallocatechin gallate] affects the expression of CYP3A11 mRNA (PMID 25663641)
- [Sodium Glutamate co-treated with the compound co-treated with Catechin co-treated with epigallocatechin gallate co-treated with epicatechin gallate co-treated with the compound co-treated with gallocatechin gallate] affects the expression of CYP3A13 mRNA (PMID 25663641)
- [Sodium Glutamate co-treated with the compound co-treated with Catechin co-treated with epigallocatechin gallate co-treated with epicatechin gallate co-treated with the compound co-treated with gallocatechin gallate] affects the expression of INS1 protein (PMID 25663641)
- [Sodium Glutamate co-treated with the compound co-treated with Catechin co-treated with epigallocatechin gallate co-treated with epicatechin gallate co-treated with the compound co-treated with gallocatechin gallate] affects the expression of LEP protein (PMID 25663641)

Effects on cell and tissue processes:
- [Sodium Glutamate co-treated with the compound co-treated with Catechin co-treated with epigallocatechin gallate co-treated with epicatechin gallate co-treated with the compound co-treated with gallocatechin gallate] affects glucuronosyltransferase activity, in Intestine, Small (PMID 25663641)
- the compound results in increased hydrogen peroxide biosynthetic process, in Brain, Mitochondria (PMID 23009399)

Compound: gallocatechol (MeSH C057580)
